NAD+ biosynthesis pathways
Sobriety and Satiety: Is NAD+ the Answer?. Nady Braidy, et al. Antioxidants (Basel). 2020 May;9(5):425. PMC7278809, F1

NAD+ biosynthesis pathways. The kynurenine pathway represents the de novo pathway of NAD+ is synthesis from catabolism of the amino acid tryptophan. NAD+ can also be synthesised via salvage of nicotinamide, nicotinic acid, nicotinic acid riboside and nicotinamide riboside form of vitamin B3. Abbreviations: NR kinase, nicotinamide riboside kinase; NAMPT, nicotinamide phosphoribosyltransferase; NMNAT, nicotinamide mononucleotide adenyltransferase; NAPRT, nicotinic acid phosphoribosyltransferase; PNP, purine nucleoside phosphorylase.

Text mining of the figure suggests these Homo sapiens genes: PNP, NAMPT, NAPRT
